aminodeoxyfutalosine synthase
Rhea reaction RHEA:33075

Enzyme classification: EC 2.5.1.120, aminodeoxyfutalosine synthase
Equation: 3-[(1-carboxyvinyl)-oxy]benzoate + S-adenosyl-L-methionine + H2O = 6-amino-6-deoxyfutalosine + hydrogencarbonate + L-methionine + H(+)
Participants:
- 3-[(1-carboxyvinyl)-oxy]benzoate [3-[(1-carboxylatovinyl)oxy]benzoate(2−)]: CHEBI:76981; formula C10H6O5, charge -2; SMILES C=C(Oc1cccc(C(=O)[O-])c1)C(=O)[O-]
- S-adenosyl-L-methionine [S-adenosyl-L-methionine zwitterion]: CHEBI:59789; formula C15H23N6O5S, charge 1; SMILES C[S+](CC[C@H]([NH3+])C(=O)[O-])C[C@H]1O[C@@H](n2cnc3c(N)ncnc32)[C@H](O)[C@@H]1O
- H2O [water]: CHEBI:15377; formula H2O, charge 0; SMILES O
- 6-amino-6-deoxyfutalosine [aminodeoxyfutalosinate]: CHEBI:64286; formula C19H18N5O6, charge -1; SMILES Nc1ncnc2c1ncn2[C@@H]1O[C@H](CCC(=O)c2cccc(C(=O)[O-])c2)[C@@H](O)[C@H]1O
- hydrogencarbonate: CHEBI:17544; formula CHO3, charge -1; SMILES O=C([O-])O
- L-methionine [L-methionine zwitterion]: CHEBI:57844; formula C5H11NO2S, charge 0; SMILES CSCC[C@H]([NH3+])C(=O)[O-]
- H(+) [hydron]: CHEBI:15378; formula H, charge 1; SMILES [H+]
Reaction SMILES (left to right): C=C(OC1=CC=CC(C(=O)[O-])=C1)C(=O)[O-].C[S+](CC[C@H]([NH3+])C(=O)[O-])C[C@H]1O[C@@H](N2C=NC3=C2N=CN=C3N)[C@H](O)[C@@H]1O.[H]O[H]>>NC1=NC=NC2=C1/N=C\N2[C@@H]1O[C@H](CCC(=O)C2=CC=CC(C(=O)[O-])=C2)[C@@H](O)[C@H]1O.O=C([O-])O.CSCC[C@H]([NH3+])C(=O)[O-].[H+]
Status: approved, chemically balanced.
Gene Ontology function: GO:0102573 aminodeoxyfutalosine synthase activity
Cross-references: MetaCyc RXN-15264; KEGG R10667

Enzymes curated in Swiss-Prot (2 proteins, 2 organisms):
- Thermus thermophilus (strain ATCC 27634 / DSM 579 / HB8): mqnE, Aminodeoxyfutalosine synthase (Q5SK48; experimental; PMID:24083939)
- Streptomyces coelicolor (strain ATCC BAA-471 / A3(2) / M145): mqnE, Aminodeoxyfutalosine synthase (Q8CJT5; by sequence model)

Literature: PMID:24083939, PMID:18801996, PMID:21489995, PMID:21098241
